Pathway: (R)-pantothenate biosynthesis
Organism: Anaplasma marginale (strain St. Maries)

Class: Cofactor biosynthesis

Sub-pathway: (R)-pantoate from 3-methyl-2-oxobutanoate
Step 1 of 2: 3-methyl-2-oxobutanoate hydroxymethyltransferase, gene panB (AM142), UniProt Q5PBP6, EC 2.1.2.11
  (6R)-5,10-methylene-5,6,7,8-tetrahydrofolate + 3-methyl-2-oxobutanoate + H2O = 2-dehydropantoate + (6S)-5,6,7,8-tetrahydrofolate [RHEA:11824]
  Cofactors: Mg(2+)
  Location: Cytoplasm
  Function: Catalyzes the reversible reaction in which hydroxymethyl group from 5,10-methylenetetrahydrofolate is transferred onto alpha-ketoisovalerate to form ketopantoate.
  Evidence for the pathway: by sequence model

Sub-pathway: (R)-pantothenate from (R)-pantoate and beta-alanine
Step 1 of 1: Pantothenate synthetase, gene panC (AM1089), UniProt Q5P9T3, EC 6.3.2.1
  (R)-pantoate + beta-alanine + ATP = (R)-pantothenate + AMP + diphosphate + H(+) [RHEA:10912]
  Location: Cytoplasm
  Function: Catalyzes the condensation of pantoate with beta-alanine in an ATP-dependent reaction via a pantoyl-adenylate intermediate.
  Evidence for the pathway: by sequence model
